C21-Steroids (cpd36682) in ModelSEED biochemistry

formula C21H33OR, charge 0; SMILES *C1CCC2(C)C(CCC3C2CCC2(C)C(C(C)=O)CCC32)C1

Synonyms: a C21-steroid

MetaCyc C21-Steroids

Consumed in:
- O2 + Reduced flavin + C21-Steroids <=> H2O + H+ + Flavin + 21-Hydroxysteroids (rxn43868, EC 1.14.14.16)
- O2 + Reduced flavin + C21-Steroids <=> H2O + H+ + Flavin + 17a-hydroxy-C21-steroids (rxn46278)